Uncharacterized fimbrial chaperone YhcA (yhcA, b3215, UniProt P28722)

Organism: Escherichia coli K-12 MG1655
General function: pilus organization
Specific function: Could be required for the biogenesis of a putative fimbria.

Gene Ontology:
Function: cell wall organization; chaperone-mediated protein folding; outer membrane-bounded periplasmic space; pilus organization; protein binding involved in protein folding